p53-Independent Cell Cycle and Erythroid Differentiation Defects in Murine Embryonic Stem Cells Haploinsufficient for Diamond Blackfan Anemia-Proteins: RPS19 versus RPL5
p53-Independent Cell Cycle and Erythroid Differentiation Defects in Murine Embryonic Stem Cells Haploinsufficient for Diamond Blackfan Anemia-Proteins: RPS19 versus RPL5. Sharon A. Singh, et al. PLoS One. 2014;9(2):e89098. PMC3928369, Figure 7

Wild type mouse embryonic stem (ES) cells can be differentiated into primitive erythroid colonies (A). In the normal setting, colony formation can be further increased by p53 knockdown. (B) Rps19 mutant ES cells exhibit defective primitive erythroid colony formation through an unknown p53-independent mechanism. However colony formation can be augmented by p53 knockdown through a separate p53 dependent pathway. (C) The Rpl5 mutant ES cells show an early cell cycle defect at the ES cell stage that is p53-independent. These cells also exhibit a similar defect in primitive erythroid colony formation through a p53- independent mechanism. p53 knockdown in these cells increases colony formation to a greater degree than the Rps19 mutant cells, for unknown reasons.

Text mining of the figure suggests these Homo sapiens genes: RPS19, TP53, RPGR
